superpathway of phospholipid biosynthesis II (plants) (MetaCyc pathway; reactions matched in BKMS-react)

- archaetidylserine synthase (EC 2.7.8.38); CDP-diacylglycerol-serine O-phosphatidyltransferase (EC 2.7.8.8) [Saccharomyces cerevisiae S288C CHO1; Escherichia coli K-12 pssA; Bacillus subtilis subsp. subtilis str. 168 pssA]: CDP-diacylglycerol + L-serine = CMP + (3-sn-phosphatidyl)-L-serine
   note: natural substrates, generic
   ids: KEGG R01800; MetaCyc PHOSPHASERSYN-RXN; BRENDA BR47912
- CDP-diacylglycerol-inositol 3-phosphatidyltransferase (EC 2.7.8.11) [Homo sapiens CDIPT; Mus musculus Cdipt; Saccharomyces cerevisiae S288C PIS1; Arabidopsis thaliana PIS1, PIS2]: CDP-diacylglycerol + myo-inositol = CMP + 1-phosphatidyl-1D-myo-inositol
   note: natural substrates
   ids: KEGG R01802; MetaCyc 2.7.8.11-RXN; SABIO-RK 1888; BRENDA BR48086
- L-serine-phosphatidylethanolamine phosphatidyltransferase (EC 2.7.8.29) [Homo sapiens PTDSS1, PTDSS2; Mus musculus Ptdss1, Ptdss2; Arabidopsis thaliana PSS1]: L-1-phosphatidylethanolamine + L-serine = L-1-phosphatidylserine + ethanolamine
   note: natural substrates, generic
   ids: KEGG R07376; MetaCyc RXN-1382; BRENDA BR49243
Gene names in square brackets are Swiss-Prot proteins with that EC number.